C1c-C1c:*-*:C1c+C6a+O1a-C1c+C6a+O1a
KEGG reaction class RC00695 (atom-type changes at the reaction centre, the different atoms and the matched atoms)

Substrate-product pairs
  (1R,2S)-1-Hydroxypropane-1,2,3-tricarboxylate / (1S,2S)-1-Hydroxypropane-1,2,3-tricarboxylate
  meso-Tartaric acid / (R,R)-Tartaric acid

Reactions
  (1R,2S)-1-Hydroxypropane-1,2,3-tricarboxylate <=> (1S,2S)-1-Hydroxypropane-1,2,3-tricarboxylate (R02318)
  (R,R)-Tartaric acid <=> meso-Tartaric acid (R02546)

Pathways
  Glyoxylate and dicarboxylate metabolism (rn00630)
  Metabolic pathways (rn01100)
